MNXR199037: reaction in the MetaNetX namespace

Reaction: 5-Methoxybenzimidazole (MNXM1100406) = 5-Methoxy-6-methylbenzimidazole (MNXM1100474)
Not balanced or not checked.
Compounds:
- 5-Methoxybenzimidazole (MNXM1100406; keggC:C22450), C8H8N2O, charge 0, SMILES COC1=CC2=C(C=C1)NC=N2
- 5-Methoxy-6-methylbenzimidazole (MNXM1100474; keggC:C22451), C9H10N2O, charge 0, SMILES COC1=CC2=C(C=C1C)NC=N2

The same reaction in each source database:
- KEGG R12855: 5-Methoxybenzimidazole <=> 5-Methoxy-6-methylbenzimidazole
